Curated model of A. baumannii AB0057 (BioModels MODEL2406250011): Urea cycle
Organism: Acinetobacter baumannii AB0057
6 reactions and 7 genes.

1. N-acetylglutamate synthase (ACGS), EC 2.3.1.1
   Acetyl-CoA + L-glutamate(1-) → N-acetyl-L-glutamate(2-) + CoA + H+  (cytoplasm)
   Genes: 480119.5.peg.1606 or 480119.5.peg.743 or 480119.5.peg.77

2. Acetylornithine deacetylase, reversible (ACODAr), EC 3.5.1.14, 3.5.1.16
   N(2)-acetyl-L-ornithine + H2O ⇌ acetate + Ornithine  (cytoplasm)
   Genes: g.1744.peg.278

3. Ornithine carbamoyltransferase (OCBT), EC 2.1.3.3
   Carbamoyl phosphate + Ornithine ⇌ L-citrulline + H+ + phosphate  (cytoplasm)
   Genes: g.1744.peg.1993

4. Ornithine Decarboxylase (ORNDC), EC 4.1.1.17
   H+ + Ornithine → CO2 + Putrescine  (cytoplasm)
   Genes: g.1744.peg.2459

5. N-acetyl-g-glutamyl-phosphate reductase (AGPR), EC 1.2.1.38
   2-acetamido-5-oxopentanoate + NADP+ + phosphate ⇌ N-acetyl-L-gamma-glutamyl phosphate(3-) + H+ + NADPH  (cytoplasm)
   Genes: 480119.5.peg.2171

6. L-glutamate 5-semialdehyde dehydratase (spontaneous) (G5SADs)
   L-Glutamate 5-semialdehyde → 1-Pyrroline-5-carboxylate + H2O + H+  (cytoplasm)
   Genes: unknown gene

Genes: 480119.5.peg.1606, 480119.5.peg.743, 480119.5.peg.77, g.1744.peg.278, 480119.5.peg.2171, g.1744.peg.1993, g.1744.peg.2459